Reaction: acrylonitrile + 2 H2O = acrylate + NH4(+)
Mass and charge balanced.

The same reaction in each source database:
- KEGG: Acrylonitrile + 2 H2O <=> Acrylic acid + Ammonia
- MetaCyc: acrylonitrile + 2 H2O => acrylate + ammonium
- ModelSEED: 2 H2O + Vinyl cyanide = NH3 + Acrylate
- ModelSEED: 2 H2O + Vinyl cyanide = Acrylate + NH4+

Names: acrylonitrile aminohydrolase; Acrylonitrilase; Acrylonitrile aminohydrolase; Aliphatic nitrilase; R05358; rxn1034_m; aliphatic nitrilase
EC numbers: 3.5.5.7 (aliphatic nitrilase)
Source identifiers: KEGG R05358, MetaCyc R309-RXN, ModelSEED rxn03659, ModelSEED rxn32150, ModelSEED rxn48097
MetaNetX MNXR109509
